# Camurati-Engelmann disease
KEGG disease H00434
Also called: Progressive diaphyseal dysplasia
Category: Congenital malformation

Camurati-Engelmann disease (CAEND) is an autosomal dominant disorder characterized by hyperostosis of the diaphysis of long bones and the skull. The onset of CED is during early childhood with muscle weakness and limb pain. The mutations in TGF-beta 1 LAP domain modulate TGF-beta 1 activity and lead to increased proliferation of osteoblasts in CAEND.

Genes
(CAEND1) TGFB1 (transforming growth factor beta 1)
(CAEND2) TGFB2 (transforming growth factor beta 2)

Pathways
TGF-beta signaling pathway (hsa04350)
Integrin signaling (hsa04518)

Networks
TGFB signaling (nt06507)
Efferocytosis (nt06535)
Integrin signaling (nt06548)

Classification
Human diseases in ICD-11 classification > 20 Developmental anomalies > Multiple developmental anomalies or syndromes > LD24  Syndromes with skeletal anomalies as a major feature
Pathway-based classification of diseases > Signal transduction > nt06507  TGFB signaling
Pathway-based classification of diseases > Cellular processes > nt06548  Integrin signaling
Pathway-based classification of diseases > Cellular processes > nt06535  Efferocytosis

Cross-references
ICD-11: LD24.1Y
MeSH: D003966
OMIM: 131300 606631

References
Kinoshita A et al. Domain-specific mutations in TGFB1 result in Camurati-Engelmann disease. Nat Genet 26:19-20 (2000) PMID:10973241 [CAEND1]
Saito T et al. Domain-specific mutations of a transforming growth factor (TGF)-beta 1 latency-associated peptide cause Camurati-Engelmann disease because of the formation of a constitutively active form of TGF-beta 1. J Biol Chem 276:11469-72 (2001) PMID:11278244 [CAEND1]
Mumm S et al. Transforming growth factor, beta-2 gene mutation causes autosomal dominant Camurati-Engelmann disease, type 2 (OMIM % 606631). Bone 197:117477 (2025) PMID:40204055 [CAEND2]
Wallace SE and Wilcox WR. Camurati-Engelmann Disease GeneReviews (1993) PMID:20301335 [marker]
